A cleaved METTL3 potentiates the METTL3-WTAP interaction and breast cancer progression.
Source: Biofactoid, through Pathway Commons. Organism: Homo sapiens.
Genes (3): METTL14, METTL3, WTAP
These relations were computed from reaction records, so a cited paper may support only one of the underlying steps.

Network:
Found in complexes with one another: METTL14, METTL3, WTAP [PMID 14681455, 24316715, 29507755].